Curated chemical-gene interactions, Comparative Toxicogenomics Database
Organism: Mus musculus

Effects on cell and tissue processes:
- [Cadmium affects lipid metabolic process] which results in decreased abundance of the compound, in Kidney (PMID 39842396)
- [imidacloprid affects lipid metabolic process] which results in decreased abundance of the compound, in Kidney (PMID 39842396)
- [[imidacloprid co-treated with Cadmium] affects lipid metabolic process] which results in decreased abundance of the compound, in Kidney (PMID 39842396)
- [[imidacloprid co-treated with Cadmium] affects purine nucleoside metabolic process] which results in decreased abundance of the compound, in Kidney (PMID 39842396)

Compound: n-benzyl palmitamide (MeSH C550388)
